FAM197Y2 (Homo sapiens): relations recorded in Comparative Toxicogenomics Database

FAM197Y2 is affected by benzo[a]pyrene [PMID 27901495].